An enzyme

Reaction:
- L-dopa + NADH = 3,4-dihydroxyphenylpropanoate + NAD+ + NH3

Reactions in KEGG:
- 3,4-Dihydroxy-L-phenylalanine + NADH + H+ <=> 3,4-Dihydroxyphenylpropanoate + NAD+ + Ammonia (R08846)

Substrates:
- L-dopa; NADH

Products:
- 3,4-dihydroxyphenylpropanoate; NAD+; NH3

Pathways:
- Tyrosine metabolism (map00350)

The enzyme described above: 3,4-dihydroxyphenylalanine reductive deaminase
EC 4.3.1.22
Class: Lyases > Carbon-nitrogen lyases > Ammonia-lyases
Systematic name: 3,4-dihydroxy-L-phenylalanine ammonia-lyase (3,4-dihydroxyphenylpropanoate-forming)
Also called: reductive deaminase; DOPA-reductive deaminase; DOPARDA

Comment:
- Forms part of the L-phenylalanine-catabolism pathway in the anoxygenic phototrophic bacterium Rhodobacter sphaeroides OU5. NADPH is oxidized more slowly than NADH.

History:
- EC 4.3.1.22 created 2007

References:
- Ranjith NK et al. Catabolism of L-phenylalanine and L-tyrosine by Rhodobacter sphaeroides OU5 occurs through 3,4-dihydroxyphenylalanine. Res Microbiol 158:506-11 (2007) PMID:17616348
